Pathway: L-arginine biosynthesis
Organism: Streptococcus equi subsp. zooepidemicus (strain H70)

Class: Amino-acid biosynthesis

Regulator: Arginine repressor, gene argR (SZO_18750), UniProt C0MGC7
  Location: Cytoplasm
  Function: Regulates arginine biosynthesis genes.

Sub-pathway: carbamoyl phosphate from bicarbonate
Step 1 of 1: Carbamoyl phosphate synthase large chain, gene carB (SZO_08480), UniProt C0MEH1, EC 6.3.4.16, 6.3.5.5
  hydrogencarbonate + L-glutamine + 2 ATP + H2O = carbamoyl phosphate + L-glutamate + 2 ADP + phosphate + 2 H(+) [RHEA:18633]
  hydrogencarbonate + NH4(+) + 2 ATP = carbamoyl phosphate + 2 ADP + phosphate + 2 H(+) [RHEA:18029]
  Cofactors: Mg(2+), Mn(2+)
  Evidence for the pathway: by sequence model
